Type: complex
Organism: Homo sapiens

Curated causal relations that act on it:
- NEFH (Neurofilament heavy polypeptide) is a component of [this complex].
  Evidence (PMID 19468066; Homo sapiens, neuron): Neurofilaments are obligate heteropolymers that are minimally comprised of the low molecular neurofilament protein L (NFL) plus the medium and/or high molecular weight proteins neurofilament protein M (NFM) and neurofilament protein H
- NEFL (Neurofilament light polypeptide) is a component of [this complex].
  Evidence (PMID 19468066; Homo sapiens, neuron): Neurofilaments are obligate heteropolymers that are minimally comprised of the low molecular neurofilament protein L (NFL) plus the medium and/or high molecular weight proteins neurofilament protein M (NFM) and neurofilament protein H

Regulated entity: Neurofilament L/H
Identifier: SIGNOR-C208
Members: NEFL, NEFH